anthranilate synthase component I phenazine biosynthesis protein PhnA (phnA, PA1001)

Organism: Pseudomonas aeruginosa PAO1
Location: Cytoplasmic
General function: phenazine biosynthetic process, biosynthetic process
Specific function: anthranilate synthase activity, oxo-acid-lyase activity